ZBTB20: innate immunity interactions
Curated in InnateDB. Organism: Homo sapiens.

ZBTB20 interacts with POLR2F (transcriptional regulation; ZBTB20 dna). chromatin immunoprecipitation assay, lymphocyte, Burkitt lymphoma cell line, PMID 23994473